NCOA7 (Homo sapiens): relations recorded in Comparative Toxicogenomics Database
Gene-to-gene relations here were derived automatically, often by joining two papers through a shared chemical. They need not mean that one gene acts on the other.

NCOA7 has its expression controlled by NOG [PMID 27188386]; TGFB1 [PMID 30165855].
NCOA7 is affected by (-)-demecolcine [PMID 23649840]; (-)-epigallocatechin 3-gallate [PMID 22079256]; 17beta-estradiol [PMID 19167446, 30165855]; AM-251 [PMID 16500647]; Arsenic Trioxide [PMID 22521957, 24356939]; CGP 52608 [PMID 28238834]; Copper [PMID 20971185, 24690739]; Enterolactone [PMID 19167446]; FR900359 [PMID 37730182]; Lactic Acid [PMID 30851411]; N(alpha)-methyl-L-tryptophan [PMID 31054353]; Resveratrol [PMID 19167446]; S-(1,2-dichlorovinyl)-L-cysteine [PMID 35811015]; Vincristine [PMID 23649840]; acrylamide [PMID 32763439]; aflatoxin B1 [PMID 20106945]; all-trans-retinoic acid [PMID 23724009, 33167477]; aristolochic acid A [PMID 33212167]; benzo[a]pyrene [PMID 20106945, 21632981, 24356939, 27901495]; benzo[a]pyrene diol epoxide I [PMID 26238291]; bisphenol A [PMID 25181051, 29275510]; cadmium atom [PMID 21120746]; caffeine [PMID 35688186]; chloropicrin [PMID 26352163]; copper(II) sulfate [PMID 19549813].
NCOA7 is affected by coumarin [PMID 35688186]; coumestrol [PMID 19167446]; crocidolite asbestos [PMID 25757056]; cyclophosphamide [PMID 24356939]; cyclosporin A [PMID 20106945, 25562108, 27989131]; disulfiram [PMID 24690739]; dorsomorphin [PMID 27188386]; doxorubicin [PMID 29803840]; entinostat [PMID 26272509, 27188386]; glycidyl methacrylate [PMID 36641056]; hexachlorocyclohexane [PMID 24356939]; hydrogen peroxide [PMID 20044591]; ivermectin [PMID 32959892]; lead(0) [PMID 19921347, 28903495]; leflunomide [PMID 24136188, 28988120]; lipopolysaccharide [PMID 35811015]; mercury dibromide [PMID 26272509, 27188386]; methylarsonous acid [PMID 24625837]; methylmercury chloride [PMID 28001369]; nickel atom [PMID 25583101]; nickel sulfate [PMID 22714537]; p-chloromercuribenzoic acid [PMID 26272509, 27188386]; panobinostat [PMID 26272509, 27188386]; paracetamol [PMID 21420995]; perfluorononanoic acid [PMID 32588087].
NCOA7 is affected by phenylmercury acetate [PMID 26272509, 27188386]; polychlorobiphenyl [PMID 21334430]; potassium chromate [PMID 22079256]; sodium arsenite [PMID 28589171]; sunitinib [PMID 31533062]; thapsigargin [PMID 29453283]; trichostatin A [PMID 24935251, 26272509, 27188386]; uranium atom [PMID 15672453]; urethane [PMID 28818685]; valproic acid [PMID 17292431, 23179753, 24383497, 25979313, 26272509, 27188386 and 1 more]; zoledronic acid [PMID 24714768].
NCOA7 is in a complex with RORA.